Putrescine degradation in Escherichia coli (strain ATCC 8739 / DSM 1576 / NBRC 3972 / NCIMB 8545 / WDCM 00012 / Crooks)

Class: Amine and polyamine degradation

Sub-pathway: 4-aminobutanal from putrescine (transaminase route)
Step 1 of 1: Putrescine aminotransferase, gene patA (EcolC_0627), UniProt B1IRP4, EC 2.6.1.82, 2.6.1.29
  an alkane-alpha,omega-diamine + 2-oxoglutarate => an omega-aminoaldehyde + L-glutamate [RHEA:18217]
  putrescine + 2-oxoglutarate => 1-pyrroline + L-glutamate + H2O [RHEA:12268]
  cadaverine + 2-oxoglutarate => 5-aminopentanal + L-glutamate [RHEA:61624]
  Cofactors: pyridoxal 5'-phosphate
  Evidence for the pathway: by sequence model

Sub-pathway: 4-aminobutanoate from 4-aminobutanal
Step 1 of 1: Gamma-aminobutyraldehyde dehydrogenase, gene patD (EcolC_2215), UniProt B1IS15, EC 1.2.1.19, 1.2.1.-
  4-aminobutanal + NAD(+) + H2O => 4-aminobutanoate + NADH + 2 H(+) [RHEA:19105]
  5-aminopentanal + NAD(+) + H2O => 5-aminopentanoate + NADH + 2 H(+) [RHEA:61632]
  Function: Catalyzes the oxidation 4-aminobutanal (gamma-aminobutyraldehyde) to 4-aminobutanoate (gamma-aminobutyrate or GABA). This is the second step in one of two pathways for putrescine degradation, where putrescine is converted into 4-aminobutanoate via 4-aminobutanal. Also functions as a 5-aminopentanal dehydrogenase in a a L-lysine degradation pathway to succinate that proceeds via cadaverine, glutarate and L-2-hydroxyglutarate.
  Evidence for the pathway: by sequence model
